EC 4.2.1.113, o-succinylbenzoate synthase (SABIO-RK enzyme)
Other names: (1R,6R)-6-hydroxy-2-succinylcyclohexa-2,4-diene-1-carboxylate hydrolyase (2-succinylbenzoate-forming); o-succinylbenzoic acid synthase; OSB synthase; OSBS; 2-succinylbenzoate synthase; MenC
Class: Lyases > Carbon-oxygen lyases > Hydro-lyases

Reactions measured:
- H2O + 2-Succinylbenzoate <-> 2-Succinyl-6-hydroxy-2,4-cyclohexadiene-1-carboxylate